Candidate Homo sapiens genes, from OCR of the figure and alias matching: CHSY1, CHSY3, XYLT2, XYLT1, B3GALT6, CSGALNACT1, CSGALNACT2, CHPF, B4GALT7, B3GAT1, GAL

Caption: Schematic of CS synthesis [adapted from Laboratories K. KEGG Pathway Maps: Glycosaminoglycans Synthesis, Japan, 2013]. The CS results from the polymerization of a succession of glycans on the serine residue of the Asn-X-Ser/Thr peptidic motif via different enzymatic reactions. The enzymes are represented in green, while the protein core is represented in orange.
Paper: Ageing affects chondroitin sulfates and their synthetic enzymes in the intervertebral disc. Estelle C Collin, et al. Signal Transduct Target Ther. 2017;2:17049. PMC5661628, F1
Pathway figure: CS synthesis
